Organism: Homo sapiens
Source: PanglaoDB, cell type

Members (48):
1. AFP, ALCAM, ARX, CCK, CHGA, CHGB, CPE, ENPP2, FABP5, FFAR1, FFAR3, FFAR4, GAL, GAST, GCG, GFRA3, GHRL, GIP, GLP1R, GLP2R, GNAT3, GPR119, IAPP, INSL5, ISL1, MC4R, MLN, NEUROD1, NEUROG3, NKX2-2, NPSR1, NTS, NUCB2, PAX6, PCSK1, PYY, RIMBP2, SCGN, SCN3A, SCT, SST, SSTR2, TAC1, TAS1R2, TAS1R3, TRPA1, VEGFA, VWA5B2

Category: Enteroendocrine cells